Type: chemical
Organism: Homo sapiens

Targets:
[this chemical] down-regulates TEK by chemical inhibition. Other

Regulator: 4-[4-(6-methoxy-2-naphthalenyl)-2-(4-methylsulfinylphenyl)-1H-imidazol-5-yl]pyridine
Identifier: CHEBI:91442